EGFR1 (part 2 of 2)

Organism: Homo sapiens
Source: NetPath (Pathway Commons 12)

Steps (the source gives no order; links and order are inferred where one step's product is used by another), 809 in all:

Reaction 467: Phosphorylation
EPS15 -> EPS15 {O4'-phospho-L-tyrosine at 849} [cytoplasm]

Reaction 468: Phosphorylation
EGFR -> EGFR {O-phospho-L-threonine at 654}
Catalysed by: PRKCB
References, PMID: 10816576

Reaction 469: Phosphorylation
HIPK3 -> HIPK3 {O4'-phospho-L-tyrosine at 359} [cytoplasm]

Reaction 470: Phosphorylation
PLEKHA6 -> PLEKHA6 {O4'-phospho-L-tyrosine at 492} [cytoplasm]

Reaction 471: Phosphorylation
STAT3 -> STAT3 {O-phospho-L-serine at 727} [cytoplasm]
Catalysed by: MAPK1
References, PMID: 9343414

Reaction 472: Phosphorylation
MAPK3 -> MAPK3 {phosphorylated} [cytoplasm]
Catalysed by: MAP2K2
References, PMID: 11251083, 8226933

Reaction 473: Phosphorylation
STAT5B -> STAT5B {O-phospho-L-serine at 731} [cytoplasm]

Reaction 474: Phosphorylation
PIK3R1 -> PIK3R1 {O4'-phospho-L-tyrosine at 508, O4'-phospho-L-tyrosine at 452, O4'-phospho-L-tyrosine at 607, O4'-phospho-L-tyrosine at 580, O4'-phospho-L-tyrosine at 467} [cytoplasm]

Reaction 475: Phosphorylation
PLEKHN1 -> PLEKHN1 {O4'-phospho-L-tyrosine at 518} [cytoplasm]

Reaction 476: Phosphorylation
HGS -> HGS {O4'-phospho-L-tyrosine at 334, O4'-phospho-L-tyrosine at 289, O4'-phospho-L-tyrosine at 286, O4'-phospho-L-tyrosine at 308} [cytoplasm]

Reaction 477: Phosphorylation
STAT1 -> STAT1 {O4'-phospho-L-tyrosine at 701} [cytoplasm]

Reaction 478: Phosphorylation
ARHGEF4 -> ARHGEF4 {O4'-phospho-L-tyrosine at 165, O4'-phospho-L-tyrosine at 175} [cytoplasm]

Reaction 479: Phosphorylation
EIF4EBP1 -> EIF4EBP1 {O-phospho-L-threonine at 70, O-phospho-L-threonine at 46, O-phospho-L-serine at 65, O-phospho-L-threonine at 37}

Reaction 480: Phosphorylation
AXL -> AXL {O4'-phospho-L-tyrosine at 702} [cytoplasm]

Reaction 481: Phosphorylation
GSK3B -> GSK3B {O4'-phospho-L-tyrosine at 216, O-phospho-L-serine at 9}

Reaction 482: Phosphorylation
HNRNPA1 -> HNRNPA1 {O4'-phospho-L-tyrosine at 341} [cytoplasm]

Reaction 483: Phosphorylation
VIM -> VIM {O4'-phospho-L-tyrosine at 61} [cytoplasm]

Reaction 484: Phosphorylation
VASP -> VASP {O4'-phospho-L-tyrosine at 39}

Reaction 485: Protein cleavage
PTPRF -> PTPRF [cytoplasm]
Catalysed by: ADAM17
References, PMID: 16478662

Reaction 486: Phosphorylation
PTK2 -> PTK2 {O4'-phospho-L-tyrosine at 576, O4'-phospho-L-tyrosine at 861, O4'-phospho-L-tyrosine at 577} [cytoplasm]

Reaction 487: Ubiquitination
PLCE1 -> PLCE1 {ubiquitinated lysine} [cytoplasm]

Reaction 488: Phosphorylation
FRS2 -> FRS2 {phosphorylated} [cytoplasm]
Catalysed by: MAPK1
References, PMID: 12974390

Reaction 489: Phosphorylation
PXN -> PXN {O-phospho-L-serine at 85, O4'-phospho-L-tyrosine at 88, O4'-phospho-L-tyrosine at 118, O4'-phospho-L-tyrosine at 31} [cytoplasm]

Reaction 490: Phosphorylation
PTPN11 -> PTPN11 {O4'-phospho-L-tyrosine at 580, O4'-phospho-L-tyrosine at 62, O4'-phospho-L-tyrosine at 63} [cytoplasm]

Reaction 491: Phosphorylation
PRKAA2 -> PRKAA2 {O-phospho-L-threonine at 172} [cytoplasm]

Reaction 492: Phosphorylation
SPRY2 -> SPRY2 {O4'-phospho-L-tyrosine at 55} [cytoplasm]

Reaction 493: Phosphorylation
APP -> APP {O4'-phospho-L-tyrosine at 757}

Reaction 494: Phosphorylation
ABI1 -> ABI1 {O4'-phospho-L-tyrosine at 213}

Reaction 495: Phosphorylation
EPHB4 -> EPHB4 {O4'-phospho-L-tyrosine at 987, O4'-phospho-L-tyrosine at 774}

Reaction 496: Phosphorylation
LPP -> LPP {O4'-phospho-L-tyrosine at 300}

Reaction 497: Phosphorylation
TRIM29 -> TRIM29 {O4'-phospho-L-tyrosine at 474}

Reaction 498: Phosphorylation
MAP3K2 -> MAP3K2 {phosphorylated} [cytoplasm]

Reaction 499: Phosphorylation
EGFR -> EGFR {O-phospho-L-threonine at 654} [cytoplasm]
Catalysed by: PRKCI
References, PMID: 10816576

Reaction 500: Phosphorylation
JAK2 -> JAK2 {phosphorylated} [cytoplasm]
Catalysed by: EGFR
References, PMID: 10585878

Reaction 501: Phosphorylation
PTRF (CAVIN1) -> PTRF (CAVIN1) {O4'-phospho-L-tyrosine at 156, O4'-phospho-L-tyrosine at 308} [cytoplasm]

Reaction 502: Phosphorylation
CSTB -> CSTB {O4'-phospho-L-tyrosine at 97} [cytoplasm]

Reaction 503: Phosphorylation
ARAP1 -> ARAP1 {O4'-phospho-L-tyrosine at 737} [cytoplasm]

Reaction 504: Phosphorylation
TKT -> TKT {O4'-phospho-L-tyrosine at 275}

Reaction 505: Phosphorylation
SDPR (CAVIN2) -> SDPR (CAVIN2) {O4'-phospho-L-tyrosine at 395, O4'-phospho-L-tyrosine at 399}

Reaction 506: Phosphorylation
BCAR1 -> BCAR1 {phosphorylated} [cytoplasm]
Catalysed by: SRC
References, PMID: 15272013

Reaction 507: Phosphorylation
CTNNAL1 -> CTNNAL1 {O4'-phospho-L-tyrosine at 534} [cytoplasm]

Reaction 508: Phosphorylation
C9ORF169 (CYSRT1) -> C9ORF169 (CYSRT1) {O4'-phospho-L-tyrosine at 12}

Reaction 509: Phosphorylation
LDLR -> LDLR {O4'-phospho-L-tyrosine at 847, O4'-phospho-L-tyrosine at 845}

Reaction 510: Phosphorylation
MVP -> MVP {phosphorylated}

Reaction 511: Phosphorylation
FYN -> FYN {O4'-phospho-L-tyrosine at 213, O4'-phospho-L-tyrosine at 420, O4'-phospho-L-tyrosine at 440} [cytoplasm]

Reaction 512: Phosphorylation
SP1 -> SP1 {phosphorylated}

Reaction 513: Phosphorylation
PDLIM4 -> PDLIM4 {O4'-phospho-L-tyrosine at 316} [cytoplasm]

Reaction 514: Phosphorylation
BAD -> BAD {O-phospho-L-serine at 75} [cytoplasm]

Reaction 515: Phosphorylation
CAV2 -> CAV2 {O4'-phospho-L-tyrosine at 27, O4'-phospho-L-tyrosine at 19} [cytoplasm]
Catalysed by: SRC
References, PMID: 15504032

Reaction 516: Phosphorylation
PTPN5 -> PTPN5 {phosphorylated} [cytoplasm]
Catalysed by: MAPK1
References, PMID: 9857190

Reaction 517: Phosphorylation
MET -> MET {O4'-phospho-L-tyrosine at 1252} [cytoplasm]

Reaction 518: Phosphorylation
EGFR -> EGFR {O-phospho-L-threonine at 654}
Catalysed by: PRKCZ
References, PMID: 10816576

Reaction 519: Phosphorylation
MAP2K2 -> MAP2K2 {phosphorylated} [cytoplasm]
Catalysed by: MAP2K2
References, PMID: 8226933

Reaction 520: Phosphorylation
MAPK3 -> MAPK3 {phosphorylated} [cytoplasm]
Catalysed by: MAP2K1
References, PMID: 8226933, 12644307

Reaction 521: Phosphorylation
LIMD1 -> LIMD1 {O4'-phospho-L-tyrosine at 179} [cytoplasm]

Reaction 522: Phosphorylation
PLCG1 -> PLCG1 {O4'-phospho-L-tyrosine at 783} [cytoplasm]
Catalysed by: SRC
References, PMID: 14523024

Reaction 523: Phosphorylation
PTK2B -> PTK2B {O4'-phospho-L-tyrosine at 579, O4'-phospho-L-tyrosine at 580} [cytoplasm]

Reaction 524: Phosphorylation
ITGB1 -> ITGB1 {O4'-phospho-L-tyrosine at 783} [cytoplasm]

Reaction 525: Phosphorylation
CRIM1 -> CRIM1 {O4'-phospho-L-tyrosine at 1019} [cytoplasm]

Reaction 526: Phosphorylation
GIT2 -> GIT2 {phosphorylated} [cytoplasm]

Reaction 527: Phosphorylation
MAPK3 -> MAPK3 {phosphorylated}
Catalysed by: JUND
References, PMID: 14676207

Reaction 528: Phosphorylation
VAV1 -> VAV1 {phosphorylated}

Reaction 529: Phosphorylation
PLD2 -> PLD2 {O4'-phospho-L-tyrosine at 11} [cytoplasm]
Catalysed by: EGFR
References, PMID: 9837959, 11459228

Reaction 530: Phosphorylation
TNS3 -> TNS3 {O-phospho-L-serine at 332, O4'-phospho-L-tyrosine at 780, O4'-phospho-L-tyrosine at 601, O4'-phospho-L-tyrosine at 354, O-phospho-L-serine at 776, O4'-phospho-L-tyrosine at 855}

Reaction 531: Phosphorylation
ARHGEF5 -> ARHGEF5 {O4'-phospho-L-tyrosine at 1097, O4'-phospho-L-tyrosine at 656, O4'-phospho-L-tyrosine at 1140, O4'-phospho-L-tyrosine at 1370, O4'-phospho-L-tyrosine at 1100, O4'-phospho-L-tyrosine at 641} [cytoplasm]

Reaction 532: Phosphorylation
STAT3 -> STAT3 {O-phospho-L-serine at 727} [cytoplasm]
Catalysed by: MAPK3
References, PMID: 9343414

Reaction 533: Phosphorylation
PLD1 -> PLD1 {O-phospho-L-threonine at 147} [cytoplasm]
Catalysed by: PRKCA
References, PMID: 12429840

Reaction 534: Phosphorylation
DSG2 -> DSG2 {O4'-phospho-L-tyrosine at 1013, O4'-phospho-L-tyrosine at 979} [cytoplasm]

Reaction 535: Phosphorylation
ELK1 -> ELK1 {phosphorylated} [cytoplasm]
Catalysed by: MAPK8
References, PMID: 8586671

Reaction 536: Phosphorylation
DAB2 -> DAB2 {phosphorylated} [cytoplasm]

Reaction 537: Phosphorylation
ACTN1 -> ACTN1 {O4'-phospho-L-tyrosine at 4} [cytoplasm]

Reaction 538: Phosphorylation
PEBP1 -> PEBP1 {O-phospho-L-serine at 153} [cytoplasm]
Catalysed by: PRKCA
References, PMID: 12551925

Reaction 539: Phosphorylation
PRKCD -> PRKCD {O4'-phospho-L-tyrosine at 374, O4'-phospho-L-tyrosine at 313} [cytoplasm]

Reaction 540: Phosphorylation
CTTN -> CTTN {O4'-phospho-L-tyrosine at 421, O4'-phospho-L-tyrosine at 446, O4'-phospho-L-tyrosine at 154} [cytoplasm]

Reaction 541: Phosphorylation
PTPRR -> PTPRR {phosphorylated} [cytoplasm]
Catalysed by: MAPK7
References, PMID: 12042304

Reaction 542: Phosphorylation
SIRPA -> SIRPA {O4'-phospho-L-tyrosine at 496} [cytoplasm]

Reaction 543: Phosphorylation
PARD3 -> PARD3 {O4'-phospho-L-tyrosine at 1080, O4'-phospho-L-tyrosine at 489, O4'-phospho-L-tyrosine at 1127, O4'-phospho-L-tyrosine at 719} [cytoplasm]

Reaction 544: Phosphorylation
FAM59A (GAREM1) -> FAM59A (GAREM1) {O4'-phospho-L-tyrosine at 453, O4'-phospho-L-tyrosine at 74, O4'-phospho-L-tyrosine at 105, O4'-phospho-L-tyrosine at 700} [cytoplasm]

Reaction 545: Phosphorylation
ADAM9 -> ADAM9 {O4'-phospho-L-tyrosine at 815}

Reaction 546: Phosphorylation
EPN3 -> EPN3 {O4'-phospho-L-tyrosine at 17, O4'-phospho-L-tyrosine at 176, O4'-phospho-L-tyrosine at 186}

Reaction 547: Phosphorylation
PTPRR -> PTPRR {O-phospho-L-threonine at 361} [cytoplasm]
Catalysed by: MAPK1
References, PMID: 9857190

Reaction 548: Phosphorylation
EEF1A2 -> EEF1A2 {O4'-phospho-L-tyrosine at 29, O4'-phospho-L-tyrosine at 141}

Reaction 549: Phosphorylation
ASAP3 -> ASAP3 {O4'-phospho-L-tyrosine at 733}

Reaction 550: Phosphorylation
LYN -> LYN {O4'-phospho-L-tyrosine at 193, O4'-phospho-L-tyrosine at 508, O4'-phospho-L-tyrosine at 397} [cytoplasm]

Reaction 551: Phosphorylation
EPN1 -> EPN1 {O4'-phospho-L-tyrosine at 128} [cytoplasm]

Reaction 552: Phosphorylation
CALM1 -> CALM1 {O4'-phospho-L-tyrosine at 100}

Reaction 553: Phosphorylation
TNK2 -> TNK2 {O4'-phospho-L-tyrosine at 938, O4'-phospho-L-tyrosine at 596, O4'-phospho-L-tyrosine at 937} [cytoplasm]

Reaction 554: Phosphorylation
PLEKHA5 -> PLEKHA5 {O4'-phospho-L-tyrosine at 353, O4'-phospho-L-tyrosine at 134, O4'-phospho-L-tyrosine at 128} [cytoplasm]

Reaction 555: Phosphorylation
FOXO4 -> FOXO4 {phosphorylated} [cytoplasm]
Catalysed by: AKT1
References, PMID: 19376120

Reaction 556: Phosphorylation
STIP1 -> STIP1 {O4'-phospho-L-tyrosine at 354}

Reaction 557: Phosphorylation
GSN -> GSN {phosphorylated}

Reaction 558: Phosphorylation
SIAH2 -> SIAH2 {phosphorylated} [cytoplasm]

Reaction 559: Phosphorylation
MAP2K2 -> MAP2K2 {phosphorylated} [cytoplasm]

Reaction 560: Phosphorylation
PLCG1 -> PLCG1 {O4'-phospho-L-tyrosine at 783, O4'-phospho-L-tyrosine at 775} [cytoplasm]

Reaction 561: Phosphorylation
AKT1 -> AKT1 {phosphorylated} [cytoplasm]
Catalysed by: MTOR
References, PMID: 16984645

Reaction 562: Ubiquitination
EPN1 -> EPN1 {ubiquitinated lysine} [Endosome]

Reaction 563: Phosphorylation
MAPK14 -> MAPK14 {O4'-phospho-L-tyrosine at 182} [cytoplasm]

Reaction 564: Phosphorylation
RBM3 -> RBM3 {O4'-phospho-L-tyrosine at 129}

Reaction 565: Phosphorylation
GPRC5A -> GPRC5A {O4'-phospho-L-tyrosine at 350, O4'-phospho-L-tyrosine at 347, O4'-phospho-L-tyrosine at 320, O4'-phospho-L-tyrosine at 317}

Reaction 566: Phosphorylation
EGFR -> EGFR {O4'-phospho-L-tyrosine at 1092, O-phospho-L-serine at 1096, O4'-phospho-L-tyrosine at 1138, O-phospho-L-serine at 1104, O-phospho-L-threonine at 1041, O-phospho-L-serine at 1039, O4'-phospho-L-tyrosine at 1197, O4'-phospho-L-tyrosine at 1016, O4'-phospho-L-tyrosine at 1172, O-phospho-L-threonine at 693, O-phospho-L-serine at 1026, O4'-phospho-L-tyrosine at 1069, O-phospho-L-serine at 991, O-phospho-L-serine at 1166, O4'-phospho-L-tyrosine at 1110, O4'-phospho-L-tyrosine at 998, O4'-phospho-L-tyrosine at 869, O-phospho-L-threonine at 1085} [cytoplasm]

Reaction 567: Phosphorylation
TYK2 -> TYK2 {O4'-phospho-L-tyrosine at 1054, O4'-phospho-L-tyrosine at 292} [cytoplasm]

Reaction 568: Phosphorylation
ARHGAP5 -> ARHGAP5 {O4'-phospho-L-tyrosine at 1109} [cytoplasm]

Reaction 569: Phosphorylation
RPS6KA2 -> RPS6KA2 {O-phospho-L-threonine at 356, O-phospho-L-serine at 377} [cytoplasm]

Reaction 570: Phosphorylation
PDGFRB -> PDGFRB {O4'-phospho-L-tyrosine at 716} [cytoplasm]

Reaction 571: Phosphorylation
EGFR -> EGFR {O4'-phospho-L-tyrosine at 1125, O4'-phospho-L-tyrosine at 869} [cytoplasm]
Catalysed by: SRC
References, PMID: 9990038, 7542783, 10075741

Reaction 572: Ubiquitination
EPS15 -> EPS15 {ubiquitinated lysine} [Endosome]

Reaction 573: Phosphorylation
MAP2K1 -> MAP2K1 {O-phospho-L-serine at 218, O-phospho-L-serine at 222} [cytoplasm]
Catalysed by: RAF1
References, PMID: 8394352, 8621729

Reaction 574: Phosphorylation
DOCK1 -> DOCK1 {O4'-phospho-L-tyrosine at 1811} [cytoplasm]

Reaction 575: Phosphorylation
PDCD6IP -> PDCD6IP {phosphorylated} [cytoplasm]

Reaction 576: Phosphorylation
CFL1 -> CFL1 {O4'-phospho-L-tyrosine at 140, O4'-phospho-L-tyrosine at 89} [cytoplasm]

Reaction 577: Phosphorylation
ALDOA -> ALDOA {O4'-phospho-L-tyrosine at 364}

Reaction 578: Phosphorylation
ERRFI1 -> ERRFI1 {O4'-phospho-L-tyrosine at 395, O4'-phospho-L-tyrosine at 394}

Reaction 579: Phosphorylation
ENSA -> ENSA {O4'-phospho-L-tyrosine at 86}

Reaction 580: Phosphorylation
ZDHHC5 -> ZDHHC5 {O4'-phospho-L-tyrosine at 630}

Reaction 581: Phosphorylation
RPS6KA3 -> RPS6KA3 {O4'-phospho-L-tyrosine at 529} [Nucleus]

Reaction 582: Ubiquitination
EGFR -> EGFR {ubiquitinated lysine} [cytoplasm]
Catalysed by: CBLB
References, PMID: 10542134

Reaction 583: Phosphorylation
CRK -> CRK {O4'-phospho-L-tyrosine at 221} [cytoplasm]
Catalysed by: EGFR
References, PMID: 9642287

Reaction 584: Phosphorylation
PRKX -> PRKX {phosphorylated}

Reaction 585: Phosphorylation
CLTA -> CLTA {phosphorylated} [cytoplasm]

Reaction 586: Phosphorylation
EGFR -> EGFR {O-phospho-L-threonine at 678, O-phospho-L-threonine at 693} [cytoplasm]
Catalysed by: PRKD1
References, PMID: 10523301, 2984676, 2987962

Reaction 587: Phosphorylation
PTPRE -> PTPRE {O4'-phospho-L-tyrosine at 696} [cytoplasm]

Reaction 588: Phosphorylation
SOS2 -> SOS2 {phosphorylated} [cytoplasm]

Reaction 589: Phosphorylation
ACTN4 -> ACTN4 {O4'-phospho-L-tyrosine at 4} [cytoplasm]

Reaction 590: Phosphorylation
SRI -> SRI {phosphorylated} [cytoplasm]

Reaction 591: Phosphorylation
EPS15 -> EPS15 {O4'-phospho-L-tyrosine at 849} [cytoplasm]
Catalysed by: EGFR
References, PMID: 10953014, 15314609

Reaction 592: Phosphorylation
PEBP1 -> PEBP1 {O-phospho-L-serine at 153} [cytoplasm]
Catalysed by: PRKCB
References, PMID: 12551925

Reaction 593: Phosphorylation
STX4 -> STX4 {O4'-phospho-L-tyrosine at 251} [cytoplasm]

Reaction 594: Phosphorylation
SLITRK6 -> SLITRK6 {O4'-phospho-L-tyrosine at 820, O4'-phospho-L-tyrosine at 833}

Reaction 595: Phosphorylation
CTBP1 -> CTBP1 {phosphorylated} [cytoplasm]
Catalysed by: PAK1
References, PMID: 18354494

Reaction 596: Phosphorylation
SCRIB -> SCRIB {O4'-phospho-L-tyrosine at 1360}

Reaction 597: Phosphorylation
ARHGAP32 -> ARHGAP32 {O4'-phospho-L-tyrosine at 1557}

Reaction 598: Phosphorylation
PXN -> PXN {O4'-phospho-L-tyrosine at 32, O4'-phospho-L-tyrosine at 118}
Catalysed by: PTK6
References, PMID: 15572663

Reaction 599: Phosphorylation
PLSCR1 -> PLSCR1 {O4'-phospho-L-tyrosine at 74, O4'-phospho-L-tyrosine at 69} [cytoplasm]
Catalysed by: SRC
References, PMID: 12871937

Reaction 600: Phosphorylation
CBL -> CBL {O4'-phospho-L-tyrosine at 552, O4'-phospho-L-tyrosine at 141, O4'-phospho-L-tyrosine at 774, O4'-phospho-L-tyrosine at 674} [cytoplasm]

Reaction 601: Phosphorylation
RAF1 -> RAF1 {O-phospho-L-serine at 259} [cytoplasm]
Catalysed by: AKT1
References, PMID: 10576742

Reaction 602: Phosphorylation
ACP1 -> ACP1 {O4'-phospho-L-tyrosine at 132}

Reaction 603: Phosphorylation
HSPE1 -> HSPE1 {O4'-phospho-L-tyrosine at 76} [cytoplasm]

Reaction 604: Phosphorylation
SHC1 -> SHC1 {O4'-phospho-L-tyrosine at 350, O4'-phospho-L-tyrosine at 428, O4'-phospho-L-tyrosine at 349} [cytoplasm]

Reaction 605: Phosphorylation
EFNB2 -> EFNB2 {O4'-phospho-L-tyrosine at 311, O4'-phospho-L-tyrosine at 316, O4'-phospho-L-tyrosine at 330, O4'-phospho-L-tyrosine at 304}

Reaction 606: Phosphorylation
BCL2 -> BCL2 {O-phospho-L-serine at 70} [cytoplasm]

Reaction 607: Phosphorylation
HNRPDL (HNRNPDL) -> HNRPDL (HNRNPDL) {phosphorylated}

Reaction 608: Phosphorylation
PLCG1 -> PLCG1 {phosphorylated} [cytoplasm]
Catalysed by: EGFR
References, PMID: 7926042, 1730638, 14500405

Reaction 609: Phosphorylation
DYRK1B -> DYRK1B {O4'-phospho-L-tyrosine at 273} [cytoplasm]

Reaction 610: Phosphorylation
PAK1 -> PAK1 {O4'-phospho-L-tyrosine at 474} [cytoplasm]

Reaction 611: Phosphorylation
FRK -> FRK {O4'-phospho-L-tyrosine at 497, O4'-phospho-L-tyrosine at 46} [cytoplasm]

Reaction 612: Phosphorylation
FRS2 -> FRS2 {O-phospho-L-threonine at 256} [cytoplasm]
Catalysed by: MAPK1
References, PMID: 19652666

Reaction 613: Phosphorylation
HUWE1 -> HUWE1 {phosphorylated} [cytoplasm]

Reaction 614: Phosphorylation
AP2B1 -> AP2B1 {O4'-phospho-L-tyrosine at 276} [cytoplasm]

Reaction 615: Phosphorylation
TNK2 -> TNK2 {O4'-phospho-L-tyrosine at 937} [cytoplasm]

Reaction 616: Protein cleavage
SH3GL2 -> SH3GL2 [cytoplasm]

Reaction 617: Phosphorylation
RHOA -> RHOA {O4'-phospho-L-tyrosine at 156} [cytoplasm]

Reaction 618: Phosphorylation
MAP3K4 -> MAP3K4 {phosphorylated}

Reaction 619: Phosphorylation
CRKL -> CRKL {O4'-phospho-L-tyrosine at 207, O4'-phospho-L-tyrosine at 251}

Reaction 620: Phosphorylation
IQGAP1 -> IQGAP1 {O4'-phospho-L-tyrosine at 1510} [cytoplasm]

Reaction 621: Phosphorylation
RASA1 -> RASA1 {phosphorylated} [cytoplasm]

Reaction 622: Phosphorylation
GAB1 -> GAB1 {O4'-phospho-L-tyrosine at 183, O4'-phospho-L-tyrosine at 689, O4'-phospho-L-tyrosine at 373, O4'-phospho-L-tyrosine at 406, O4'-phospho-L-tyrosine at 259, O4'-phospho-L-tyrosine at 656} [cytoplasm]

Reaction 623: Phosphorylation
KRT5 -> KRT5 {O4'-phospho-L-tyrosine at 60, O4'-phospho-L-tyrosine at 66} [plasma membrane]

Reaction 624: Phosphorylation
CTNND1 -> CTNND1 {O4'-phospho-L-tyrosine at 96, O4'-phospho-L-tyrosine at 334, O4'-phospho-L-tyrosine at 904, O4'-phospho-L-tyrosine at 174, O4'-phospho-L-tyrosine at 228, O4'-phospho-L-tyrosine at 280, O4'-phospho-L-tyrosine at 213, O4'-phospho-L-tyrosine at 248, O4'-phospho-L-tyrosine at 257, O4'-phospho-L-tyrosine at 321, O4'-phospho-L-tyrosine at 193} [cytoplasm]

Reaction 625: Phosphorylation
KRT7 -> KRT7 {O4'-phospho-L-tyrosine at 55, O4'-phospho-L-tyrosine at 40} [cytoplasm]

Reaction 626: Phosphorylation
HIPK2 -> HIPK2 {O4'-phospho-L-tyrosine at 361} [cytoplasm]

Reaction 627: Phosphorylation
APLP2 -> APLP2 {O4'-phospho-L-tyrosine at 750}

Reaction 628: Phosphorylation
FLNB -> FLNB {O4'-phospho-L-tyrosine at 2533}

Reaction 629: Phosphorylation
EPHB2 -> EPHB2 {O4'-phospho-L-tyrosine at 781, O4'-phospho-L-tyrosine at 603}

Reaction 630: Phosphorylation
DYRK1A -> DYRK1A {O4'-phospho-L-tyrosine at 321}

Reaction 631: Phosphorylation
BCAR1 -> BCAR1 {O4'-phospho-L-tyrosine at 295, O4'-phospho-L-tyrosine at 373, O4'-phospho-L-tyrosine at 280, O4'-phospho-L-tyrosine at 313, O4'-phospho-L-tyrosine at 418, O4'-phospho-L-tyrosine at 174, O4'-phospho-L-tyrosine at 433, O4'-phospho-L-tyrosine at 333, O4'-phospho-L-tyrosine at 352} [cytoplasm]

Reaction 632: Phosphorylation
C11ORF52 -> C11ORF52 {O4'-phospho-L-tyrosine at 103, O4'-phospho-L-tyrosine at 78}

Reaction 633: Phosphorylation
TOM1 -> TOM1 {O4'-phospho-L-tyrosine at 386}

Reaction 634: Phosphorylation
ERBB3 -> ERBB3 {phosphorylated} [cytoplasm]
Catalysed by: EGFR
References, PMID: 9693119

Reaction 635: Phosphorylation
TJP2 -> TJP2 {O4'-phospho-L-tyrosine at 1149, O4'-phospho-L-tyrosine at 457}

Reaction 636: Phosphorylation
SDC4 -> SDC4 {O4'-phospho-L-tyrosine at 197}

Reaction 637: Phosphorylation
RPS27L -> RPS27L {O4'-phospho-L-tyrosine at 31}

Reaction 638: Phosphorylation
WBP2 -> WBP2 {phosphorylated} [cytoplasm]

Reaction 639: Phosphorylation
PVRL1 (NECTIN1) -> PVRL1 (NECTIN1) {O4'-phospho-L-tyrosine at 468}

Reaction 640: Phosphorylation
SFPQ -> SFPQ {phosphorylated} [Nucleus]

Reaction 641: Phosphorylation
RPS2 -> RPS2 {O4'-phospho-L-tyrosine at 133}

Reaction 642: Phosphorylation
CDK5 -> CDK5 {O4'-phospho-L-tyrosine at 15} [cytoplasm]

Reaction 643: Phosphorylation
SLC38A2 -> SLC38A2 {O4'-phospho-L-tyrosine at 41, O4'-phospho-L-tyrosine at 20}

Reaction 644: Phosphorylation
SPRY4 -> SPRY4 {O4'-phospho-L-tyrosine at 75} [cytoplasm]

Reaction 645: Phosphorylation
SH2D3C -> SH2D3C {O4'-phospho-L-tyrosine at 635} [cytoplasm]
Catalysed by: SRC
References, PMID: 15272013

Reaction 646: Phosphorylation
GRLF1 (ARHGAP35) -> GRLF1 (ARHGAP35) {O4'-phospho-L-tyrosine at 1105, O4'-phospho-L-tyrosine at 1087} [cytoplasm]

Reaction 647: Phosphorylation
MYH9 -> MYH9 {O4'-phospho-L-tyrosine at 1408} [cytoplasm]

Reaction 648: Ubiquitination
TNK2 -> TNK2 {ubiquitinated lysine} [cytoplasm]
Catalysed by: NEDD4
References, PMID: 20086093

Reaction 649: Phosphorylation
EPS8 -> EPS8 {phosphorylated} [cytoplasm]
Catalysed by: EGFR
References, PMID: 7791787, 7532293, 8404850

Reaction 650: Phosphorylation
ELK1 -> ELK1 {phosphorylated} [cytoplasm]
Catalysed by: MAPK1
References, PMID: 8586671

Reaction 651: Phosphorylation
MAP2K5 -> MAP2K5 {phosphorylated} [cytoplasm]
Catalysed by: MAP3K3
References, PMID: 10593883

Reaction 652: Phosphorylation
GRB2 -> GRB2 {phosphorylated} [cytoplasm]

Reaction 653: Phosphorylation
PHPT1 -> PHPT1 {O4'-phospho-L-tyrosine at 125} [cytoplasm]

Reaction 654: Protein cleavage
CBL -> CBL [cytoplasm]

Reaction 655: Phosphorylation
RPS6KB1 -> RPS6KB1 {O-phospho-L-threonine at 412} [cytoplasm]

Reaction 656: Phosphorylation
RIN1 -> RIN1 {O4'-phospho-L-tyrosine at 36}

Reaction 657: Phosphorylation
NCK1 -> NCK1 {O4'-phospho-L-tyrosine at 105} [cytoplasm]

Reaction 658: Phosphorylation
RPLP0 -> RPLP0 {O4'-phospho-L-tyrosine at 24}

Reaction 659: Phosphorylation
PPP1R12A -> PPP1R12A {O-phospho-L-serine at 472} [cytoplasm]

Reaction 660: Phosphorylation
KRT17 -> KRT17 {O4'-phospho-L-tyrosine at 398} [plasma membrane]

Reaction 661: Phosphorylation
PTPN18 -> PTPN18 {O4'-phospho-L-tyrosine at 389} [cytoplasm]

Reaction 662: Phosphorylation
MTOR -> MTOR {O-phospho-L-serine at 2481} [cytoplasm]

Reaction 663: Phosphorylation
MAPK1 -> MAPK1 {phosphorylated} [cytoplasm]
Catalysed by: MAP2K2
References, PMID: 8226933

Reaction 664: Phosphorylation
VAV2 -> VAV2 {O4'-phospho-L-tyrosine at 172} [cytoplasm]

Reaction 665: Ubiquitination
EPN2 -> EPN2 {ubiquitinated lysine} [Endosome]

Reaction 666: Phosphorylation
PPP1R14B -> PPP1R14B {O4'-phospho-L-tyrosine at 29} [cytoplasm]

Reaction 667: Phosphorylation
JUN -> JUN {O-phospho-L-serine at 73, O-phospho-L-serine at 63} [Nucleus]
Catalysed by: CDKN3
References, PMID: 19118012

Reaction 668: Phosphorylation
PLD2 -> PLD2 {O-phospho-L-serine at 134} [cytoplasm]
Catalysed by: CDK5
References, PMID: 18625302

Reaction 669: Phosphorylation
MYL12B -> MYL12B {O-phospho-L-serine at 20} [cytoplasm]

Reaction 670: Phosphorylation
PTK6 -> PTK6 {O4'-phospho-L-tyrosine at 447} [cytoplasm]

Reaction 671: Phosphorylation
BAIAP2 -> BAIAP2 {O4'-phospho-L-tyrosine at 337}

Reaction 672: Phosphorylation
DLG3 -> DLG3 {O4'-phospho-L-tyrosine at 673} [cytoplasm]

Reaction 673: Phosphorylation
EPN2 -> EPN2 {O4'-phospho-L-tyrosine at 196}

Reaction 674: Phosphorylation
DYRK4 -> DYRK4 {O4'-phospho-L-tyrosine at 264}

Reaction 675: Phosphorylation
DCBLD2 -> DCBLD2 {O4'-phospho-L-tyrosine at 715, O4'-phospho-L-tyrosine at 732}

Reaction 676: Phosphorylation
MAPK3 -> MAPK3 {phosphorylated} [cytoplasm]

Reaction 677: Phosphorylation
CALD1 -> CALD1 {O4'-phospho-L-tyrosine at 682}

Reaction 678: Phosphorylation
GIT1 -> GIT1 {O4'-phospho-L-tyrosine at 554} [cytoplasm]

Reaction 679: Phosphorylation
ITSN2 -> ITSN2 {O4'-phospho-L-tyrosine at 968, O4'-phospho-L-tyrosine at 553} [cytoplasm]

Reaction 680: Phosphorylation
ACTR2 -> ACTR2 {phosphorylated}

Reaction 681: Phosphorylation
JUN -> JUN {phosphorylated} [Nucleus]
Catalysed by: MAPK8
References, PMID: 8586671

Reaction 682: Phosphorylation
IRS2 -> IRS2 {O4'-phospho-L-tyrosine at 823, O4'-phospho-L-tyrosine at 675, O4'-phospho-L-tyrosine at 598, O4'-phospho-L-tyrosine at 653, O4'-phospho-L-tyrosine at 742} [cytoplasm]

Reaction 683: Phosphorylation
CDK1 -> CDK1 {O-phospho-L-threonine at 14, O4'-phospho-L-tyrosine at 19, O4'-phospho-L-tyrosine at 15} [cytoplasm]

Reaction 684: Ubiquitination
HGS -> HGS {ubiquitinated lysine} [cytoplasm]
Catalysed by: STAM2
References, PMID: 12230472, 11243842, 15713877

Reaction 685: Phosphorylation
TNS1 -> TNS1 {O4'-phospho-L-tyrosine at 1323, O4'-phospho-L-tyrosine at 1326}

Reaction 686: Phosphorylation
SNX33 -> SNX33 {O4'-phospho-L-tyrosine at 70}

Reaction 687: Phosphorylation
KHDRBS1 -> KHDRBS1 {O4'-phospho-L-tyrosine at 440} [cytoplasm]
Catalysed by: PTK6
References, PMID: 16179349, 1976247

Reaction 688: Phosphorylation
EPHA1 -> EPHA1 {O4'-phospho-L-tyrosine at 781}

Reaction 689: Phosphorylation
CASKIN2 -> CASKIN2 {O4'-phospho-L-tyrosine at 336} [cytoplasm]

Reaction 690: Phosphorylation
PXN -> PXN {phosphorylated}
Catalysed by: PTK2B
References, PMID: 16945503

Reaction 691: Phosphorylation
DAPP1 -> DAPP1 {O4'-phospho-L-tyrosine at 139} [cytoplasm]

Reaction 692: Phosphorylation
CDH3 -> CDH3 {O4'-phospho-L-tyrosine at 713} [cytoplasm]

Reaction 693: Phosphorylation
MAPK7 -> MAPK7 {phosphorylated} [cytoplasm]

Reaction 694: Phosphorylation
PDZD11 -> PDZD11 {O4'-phospho-L-tyrosine at 7, O4'-phospho-L-tyrosine at 10} [cytoplasm]

Reaction 695: Phosphorylation
BRAF -> BRAF {O-phospho-L-serine at 446} [cytoplasm]

Reaction 696: Phosphorylation
MINK1 -> MINK1 {O4'-phospho-L-tyrosine at 906} [cytoplasm]

Reaction 697: Phosphorylation
SMAD2 -> SMAD2 {O-phospho-L-serine at 465, O-phospho-L-serine at 467} [cytoplasm]

Reaction 698: Phosphorylation
MAP2K1 -> MAP2K1 {phosphorylated} [cytoplasm]
Catalysed by: MAP2K1
References, PMID: 8226933

Reaction 699: Phosphorylation
MAPK1 -> MAPK1 {phosphorylated} [cytoplasm]
Catalysed by: MAP2K1
References, PMID: 11251083, 8226933, 12644307

Reaction 700: Phosphorylation
ELK4 -> ELK4 {phosphorylated} [cytoplasm]
Catalysed by: MAPK7
References, PMID: 10473620

Reaction 701: Phosphorylation
CRK -> CRK {O4'-phospho-L-tyrosine at 221, O4'-phospho-L-tyrosine at 136, O4'-phospho-L-tyrosine at 251} [cytoplasm]

Reaction 702: Phosphorylation
PTK2 -> PTK2 {phosphorylated}

Reaction 703: Phosphorylation
STAT5B -> STAT5B {O4'-phospho-L-tyrosine at 699, O4'-phospho-L-tyrosine at 725, O4'-phospho-L-tyrosine at 743, O4'-phospho-L-tyrosine at 740} [cytoplasm]
Catalysed by: EGFR
References, PMID: 11751923

Reaction 704: Phosphorylation
ALB -> ALB {O4'-phospho-L-tyrosine at 164}

Reaction 705: Phosphorylation
ERBB2IP (ERBIN) -> ERBB2IP (ERBIN) {O4'-phospho-L-tyrosine at 1164, O4'-phospho-L-tyrosine at 1104}

Reaction 706: Phosphorylation
LCK -> LCK {O4'-phospho-L-tyrosine at 505} [cytoplasm]

Reaction 707: Phosphorylation
ELMO2 -> ELMO2 {O4'-phospho-L-tyrosine at 717}

Reaction 708: Phosphorylation
CALM3 (CALM1) -> CALM3 (CALM1) {O4'-phospho-L-tyrosine at 100}

Reaction 709: Phosphorylation
USP31 -> USP31 {O4'-phospho-L-tyrosine at 428}

Reaction 710: Phosphorylation
STAT1 -> STAT1 {O-phospho-L-serine at 727} [cytoplasm]
Catalysed by: AKT1
References, PMID: 15284024

Reaction 711: Phosphorylation
S100A10 -> S100A10 {O4'-phospho-L-tyrosine at 25} [cytoplasm]

Reaction 712: Phosphorylation
JUP -> JUP {O4'-phospho-L-tyrosine at 660} [cytoplasm]

Reaction 713: Phosphorylation
EGFR -> EGFR {O-phospho-L-serine at 1071, O-phospho-L-serine at 1166, O-phospho-L-serine at 1081, O-phospho-L-serine at 1070, O-phospho-L-serine at 1064, O-phospho-L-serine at 768, O-phospho-L-serine at 1120} [cytoplasm]
Catalysed by: CAMK2A
References, PMID: 10347170

Reaction 714: Phosphorylation
ANKS1A -> ANKS1A {phosphorylated} [cytoplasm]
Catalysed by: PTK6
References, PMID: 15314609

Reaction 715: Phosphorylation
SMAD3 -> SMAD3 {O-phospho-L-serine at 208, O-phospho-L-serine at 213, O-phospho-L-serine at 204, O-phospho-L-threonine at 179} [cytoplasm]
Catalysed by: MAPK1
References, PMID: 10197981

Reaction 716: Phosphorylation
TENC1 (TNS2) -> TENC1 (TNS2) {O4'-phospho-L-tyrosine at 493} [cytoplasm]

Reaction 717: Phosphorylation
SCAMP3 -> SCAMP3 {O4'-phospho-L-tyrosine at 83}

Reaction 718: Phosphorylation
PDLIM1 -> PDLIM1 {O4'-phospho-L-tyrosine at 321} [cytoplasm]

Reaction 719: Phosphorylation
AKT1 -> AKT1 {O-phospho-L-serine at 473, O-phospho-L-threonine at 308} [cytoplasm]

Reaction 720: Phosphorylation
MCF2 -> MCF2 {phosphorylated}
Catalysed by: TNK2
References, PMID: 11394904

Reaction 721: Phosphorylation
RBCK1 -> RBCK1 {O4'-phospho-L-tyrosine at 330} [cytoplasm]

Reaction 722: Phosphorylation
SRC -> SRC {O4'-phospho-L-tyrosine at 419, O4'-phospho-L-tyrosine at 530} [cytoplasm]

Reaction 723: Phosphorylation
EPHB3 -> EPHB3 {O4'-phospho-L-tyrosine at 608, O4'-phospho-L-tyrosine at 614}

Reaction 724: Phosphorylation
KIAA1217 -> KIAA1217 {O4'-phospho-L-tyrosine at 393, O4'-phospho-L-tyrosine at 244, O4'-phospho-L-tyrosine at 837}

Reaction 725: Phosphorylation
EPHB1 -> EPHB1 {O4'-phospho-L-tyrosine at 600, O4'-phospho-L-tyrosine at 594}

Reaction 726: Phosphorylation
HNRNPR -> HNRNPR {phosphorylated}

Reaction 727: Phosphorylation
PTPRF -> PTPRF {phosphorylated} [cytoplasm]

Reaction 728: Phosphorylation
PKM2 -> PKM2 {O4'-phospho-L-tyrosine at 105} [cytoplasm]

Reaction 729: Phosphorylation
SIAH1 -> SIAH1 {phosphorylated} [cytoplasm]

Reaction 730: Phosphorylation
PTPRA -> PTPRA {O4'-phospho-L-tyrosine at 798} [cytoplasm]

Reaction 731: Phosphorylation
EEF1A1 -> EEF1A1 {O4'-phospho-L-tyrosine at 29, O4'-phospho-L-tyrosine at 141} [cytoplasm]

Reaction 732: Phosphorylation
ERBB3 -> ERBB3 {O4'-phospho-L-tyrosine at 1289}

Reaction 733: Phosphorylation
PEAK1 -> PEAK1 {O4'-phospho-L-tyrosine at 531, O4'-phospho-L-tyrosine at 1107, O4'-phospho-L-tyrosine at 880, O4'-phospho-L-tyrosine at 635}

Reaction 734: Phosphorylation
VCL -> VCL {O4'-phospho-L-tyrosine at 822}

Reaction 735: Phosphorylation
STAM -> STAM {O4'-phospho-L-tyrosine at 198, O4'-phospho-L-tyrosine at 384, O4'-phospho-L-tyrosine at 381} [cytoplasm]

Reaction 736: Phosphorylation
EGFR -> EGFR {O-phospho-L-threonine at 654} [cytoplasm]
Catalysed by: PRKCA
References, PMID: 10816576

Reaction 737: Phosphorylation
JAK1 -> JAK1 {phosphorylated} [cytoplasm]
Catalysed by: EGFR
References, PMID: 8524316

Reaction 738: Phosphorylation
ANXA4 -> ANXA4 {O4'-phospho-L-tyrosine at 167}

Reaction 739: Phosphorylation
SHC1 -> SHC1 {phosphorylated} [cytoplasm]
Catalysed by: EGFR
References, PMID: 1623525

Reaction 740: Phosphorylation
FLJ32810 (ARHGAP42) -> FLJ32810 (ARHGAP42) {O4'-phospho-L-tyrosine at 376}

Reaction 741: Phosphorylation
EPHA4 -> EPHA4 {O4'-phospho-L-tyrosine at 779}

Reaction 742: Phosphorylation
DYNLL1 -> DYNLL1 {O4'-phospho-L-tyrosine at 65}

Reaction 743: Phosphorylation
ZFYVE16 -> ZFYVE16 {O4'-phospho-L-tyrosine at 219}

Reaction 744: Phosphorylation
TOLLIP -> TOLLIP {O4'-phospho-L-tyrosine at 83}

Reaction 745: Phosphorylation
MAP4K1 -> MAP4K1 {phosphorylated} [cytoplasm]

Reaction 746: Phosphorylation
KIT -> KIT {O4'-phospho-L-tyrosine at 703} [cytoplasm]

Reaction 747: Phosphorylation
PTPN11 -> PTPN11 {phosphorylated} [cytoplasm]
Catalysed by: MAPK3
References, PMID: 8197172

Reaction 748: Phosphorylation
PTPN5 -> PTPN5 {phosphorylated} [cytoplasm]
Catalysed by: MAPK3
References, PMID: 9857190

Reaction 749: Phosphorylation
S100A14 -> S100A14 {O4'-phospho-L-tyrosine at 32} [cytoplasm]

Reaction 750: Phosphorylation
MAPK9 -> MAPK9 {O4'-phospho-L-tyrosine at 185} [cytoplasm]

Reaction 751: Phosphorylation
ADRBK1 (GRK2) -> ADRBK1 (GRK2) {phosphorylated} [plasma membrane]

Reaction 752: Phosphorylation
HIST3H3 (H3-4) -> HIST3H3 (H3-4) {O-phospho-L-serine at 11} [Nucleus]
Catalysed by: RPS6KA3
References, PMID: 10436156

Reaction 753: Phosphorylation
MAP2K1 -> MAP2K1 {O-phospho-L-serine at 298} [cytoplasm]
Catalysed by: PAK1
References, PMID: 9351825

Reaction 754: Phosphorylation
KRT6A -> KRT6A {O4'-phospho-L-tyrosine at 551, O4'-phospho-L-tyrosine at 62, O4'-phospho-L-tyrosine at 83} [plasma membrane]

Reaction 755: Phosphorylation
DOCK4 -> DOCK4 {O4'-phospho-L-tyrosine at 1831} [cytoplasm]

Reaction 756: Phosphorylation
SDCBP -> SDCBP {phosphorylated} [cytoplasm]

Reaction 757: Phosphorylation
SPRY1 -> SPRY1 {O4'-phospho-L-tyrosine at 53}

Reaction 758: Phosphorylation
GIT1 -> GIT1 {phosphorylated} [cytoplasm]
Catalysed by: SRC
References, PMID: 14523024

Reaction 759: Phosphorylation
SDC3 -> SDC3 {O4'-phospho-L-tyrosine at 441}

Reaction 760: Phosphorylation
RPS10 -> RPS10 {O4'-phospho-L-tyrosine at 12}

Reaction 761: Phosphorylation
ITGA3 -> ITGA3 {O4'-phospho-L-tyrosine at 1051} [cytoplasm]

Reaction 762: Phosphorylation
PTTG1IP -> PTTG1IP {O4'-phospho-L-tyrosine at 174}

Reaction 763: Phosphorylation
COL17A1 -> COL17A1 {O4'-phospho-L-tyrosine at 64, O4'-phospho-L-tyrosine at 40, O4'-phospho-L-tyrosine at 396} [cytoplasm]

Reaction 764: Phosphorylation
PGAM1 -> PGAM1 {O4'-phospho-L-tyrosine at 92}

Reaction 765: Phosphorylation
RASA1 -> RASA1 {O4'-phospho-L-tyrosine at 460} [cytoplasm]
Catalysed by: EGFR
References, PMID: 1633149, 1850098

Reaction 766: Phosphorylation
LAPTM4A -> LAPTM4A {O4'-phospho-L-tyrosine at 230}

Reaction 767: Phosphorylation
AHCYL1 -> AHCYL1 {O4'-phospho-L-tyrosine at 28}

Reaction 768: Phosphorylation
STAT5A -> STAT5A {O4'-phospho-L-tyrosine at 694} [cytoplasm]

Reaction 769: Phosphorylation
TOM1L2 -> TOM1L2 {O4'-phospho-L-tyrosine at 200, O4'-phospho-L-tyrosine at 404, O4'-phospho-L-tyrosine at 192}

Reaction 770: Phosphorylation
CEACAM1 -> CEACAM1 {O4'-phospho-L-tyrosine at 488} [cytoplasm]
Catalysed by: EGFR
References, PMID: 15467833

Reaction 771: Ubiquitination
SH3GL2 -> SH3GL2 {ubiquitinated lysine} [cytoplasm]
Catalysed by: ITCH
References, PMID: 19341794, 14684745

Reaction 772: Phosphorylation
SH2B1 -> SH2B1 {O4'-phospho-L-tyrosine at 624} [cytoplasm]

Reaction 773: Ubiquitination
HGS -> HGS {ubiquitinated lysine} [Endosome]

Reaction 774: Phosphorylation
GRB7 -> GRB7 {O4'-phospho-L-tyrosine at 107} [cytoplasm]

Reaction 775: Phosphorylation
VIM -> VIM {phosphorylated} [cytoplasm]

Reaction 776: Phosphorylation
STAT3 -> STAT3 {phosphorylated} [cytoplasm]
Catalysed by: EGFR
References, PMID: 12070153

Reaction 777: Phosphorylation
STAT1 -> STAT1 {phosphorylated} [cytoplasm]
Catalysed by: EGFR
References, PMID: 12070153, 7657660

Reaction 778: Phosphorylation
PTPRK -> PTPRK {O4'-phospho-L-tyrosine at 859, O4'-phospho-L-tyrosine at 806} [cytoplasm]

Reaction 779: Phosphorylation
DOK1 -> DOK1 {phosphorylated} [cytoplasm]

Reaction 780: Phosphorylation
GAB1 -> GAB1 {O4'-phospho-L-tyrosine at 472, O4'-phospho-L-tyrosine at 689, O4'-phospho-L-tyrosine at 447, O4'-phospho-L-tyrosine at 373, O4'-phospho-L-tyrosine at 406, O4'-phospho-L-tyrosine at 285, O4'-phospho-L-tyrosine at 619, O4'-phospho-L-tyrosine at 657} [cytoplasm]
Catalysed by: EGFR
References, PMID: 9890893

Reaction 781: Phosphorylation
PRKAA1 -> PRKAA1 {O-phospho-L-threonine at 183} [cytoplasm]

Reaction 782: Phosphorylation
TAGLN2 -> TAGLN2 {O4'-phospho-L-tyrosine at 192} [cytoplasm]

Reaction 783: Phosphorylation
PKP2 -> PKP2 {O4'-phospho-L-tyrosine at 168, O4'-phospho-L-tyrosine at 86, O4'-phospho-L-tyrosine at 217, O4'-phospho-L-tyrosine at 166, O4'-phospho-L-tyrosine at 12, O4'-phospho-L-tyrosine at 161} [cytoplasm]

Reaction 784: Phosphorylation
FLOT2 -> FLOT2 {O4'-phospho-L-tyrosine at 241} [cytoplasm]

Reaction 785: Phosphorylation
NOS3 -> NOS3 {O-phospho-L-serine at 114} [cytoplasm]

Reaction 786: Phosphorylation
ITGB4 -> ITGB4 {O4'-phospho-L-tyrosine at 1189, O4'-phospho-L-tyrosine at 1207, O4'-phospho-L-tyrosine at 1469, O-phospho-L-serine at 1494, O4'-phospho-L-tyrosine at 1510, O-phospho-L-serine at 1025} [cytoplasm]

Reaction 787: Phosphorylation
GRB2 -> GRB2 {O4'-phospho-L-tyrosine at 209} [cytoplasm]
Catalysed by: EGFR
References, PMID: 11726515

Reaction 788: Phosphorylation
OTUD6B -> OTUD6B {O4'-phospho-L-tyrosine at 302} [cytoplasm]

Reaction 789: Phosphorylation
MAPK3 -> MAPK3 {O-phospho-L-threonine at 202, O4'-phospho-L-tyrosine at 204} [cytoplasm]

Reaction 790: Phosphorylation
PTPRR -> PTPRR {O-phospho-L-threonine at 360} [cytoplasm]
Catalysed by: MAPK3
References, PMID: 9857190

Reaction 791: Phosphorylation
FOXO1 -> FOXO1 {O-phospho-L-threonine at 24, O-phospho-L-serine at 256, O-phospho-L-serine at 319} [Nucleus]
Catalysed by: AKT1
References, PMID: 11030146

Reaction 792: Phosphorylation
STAM2 -> STAM2 {O4'-phospho-L-tyrosine at 374, O4'-phospho-L-tyrosine at 371, O4'-phospho-L-tyrosine at 192} [cytoplasm]

Reaction 793: Phosphorylation
LDHA -> LDHA {O4'-phospho-L-tyrosine at 239} [cytoplasm]

Reaction 794: Phosphorylation
MAPK1 -> MAPK1 {O4'-phospho-L-tyrosine at 187} [cytoplasm]

Reaction 795: Phosphorylation
ENO1 -> ENO1 {O4'-phospho-L-tyrosine at 44} [cytoplasm]

Reaction 796: Phosphorylation
CREB1 -> CREB1 {O-phospho-L-serine at 133} [Nucleus]
Catalysed by: RPS6KA5
References, PMID: 9687510

Reaction 797: Phosphorylation
MAP2K1 -> MAP2K1 {phosphorylated} [cytoplasm]

Reaction 798: Ubiquitination
CBL -> CBL {ubiquitinated lysine} [cytoplasm]

Reaction 799: Phosphorylation
JUND -> JUND {O-phospho-L-serine at 100} [Nucleus]
Catalysed by: MAPK8
References, PMID: 14676207

Reaction 800: Phosphorylation
PRKCB -> PRKCB {phosphorylated} [cytoplasm]

Reaction 801: Phosphorylation
ABL2 -> ABL2 {O4'-phospho-L-tyrosine at 439}

Reaction 802: Phosphorylation
DYRK3 -> DYRK3 {O4'-phospho-L-tyrosine at 369}

Reaction 803: Phosphorylation
MAP4K5 -> MAP4K5 {O4'-phospho-L-tyrosine at 401}

Reaction 804: Phosphorylation
TRIP6 -> TRIP6 {O4'-phospho-L-tyrosine at 123}

Reaction 805: Phosphorylation
SH2D2A -> SH2D2A {phosphorylated} [cytoplasm]

Reaction 806: Phosphorylation
PLEC -> PLEC {O4'-phospho-L-tyrosine at 4615, O4'-phospho-L-tyrosine at 4611} [cytoplasm]

Reaction 807: Phosphorylation
ACTR3 -> ACTR3 {phosphorylated}

Reaction 808: Phosphorylation
CALCOCO2 -> CALCOCO2 {phosphorylated}

Reaction 809: Phosphorylation
EPHA2 -> EPHA2 {O4'-phospho-L-tyrosine at 594, O4'-phospho-L-tyrosine at 772, O4'-phospho-L-tyrosine at 575, O4'-phospho-L-tyrosine at 588} [cytoplasm]

Genes (474): ABI1, ABL1, ABL2, ACP1, ACTA2, ACTB, ACTN1, ACTN4, ACTR2, ACTR3, ADAM17, ADAM9, AFAP1L2, AHCYL1, AHNAK, AKT1, ALB, ALDOA, ANKS1A, ANTXR1, ANXA1, ANXA2, ANXA4, AP2A1, AP2B1, AP2S1, APLP2, APP, APPL1, APPL2, ARAF, ARAP1, ARF4, ARHGAP32, ARHGAP35, ARHGAP42, ARHGAP5, ARHGEF4, ARHGEF5, ARHGEF7, ASAP1, ASAP3, ATF1, ATP1A1, ATP5F1C, ATXN2, AXL, BAD, BAIAP2, BAIAP2L1, BCAR1, BCAR3, BCL2, BRAF, C11orf52, CALCOCO2, CALD1, CALM1, CAMK2A, CASKIN2, CASP9, CAV1, CAV2, CAVIN1, CAVIN2, CBL, CBLB, CBLC, CC2D1A, CCDC50, CD59, CDC42, CDH1, CDH2, CDH3, CDK1, CDK2, CDK5, CDKN3, CDV3, CEACAM1, CEBPA, CEBPB, CFL1, CLTA, CLTC, COL17A1, COX2, CREB1, CRIM1, CRK, CRKL, CSK, CSTB, CTBP1, CTNNAL1, CTNND1, CTTN, CYLD, CYSRT1, DAB2, DAPP1, DCBLD2, DDX3X, DDX6, DLG3, DNM1, DOCK1, DOCK4, DOK1, DOK2, DSG2, DSP, DUSP1, DYNLL1, DYRK1A, DYRK1B, DYRK3, DYRK4, EEF1A1, EEF1A2, EFNB2, EGF, EGFR, EIF4EBP1, EIF4G1, ELF3, ELK1, ELK4, ELMO2, ENO1, ENSA, EPHA1, EPHA2, EPHA4, EPHB1, EPHB2, EPHB3, EPHB4, EPN1, EPN2, EPN3, EPPK1, EPS15, EPS15L1, EPS8, ERBB2, ERBB3, ERBIN, ERRFI1, ESYT1, FLNB, FLOT1, FLOT2, FOS, FOXO1, FOXO4, FRK, FRS2, FRS3, FYN, GAB1, GAB2, GAREM1, GIT1, GIT2, GJA1, GPRC5A, GRB10, GRB14, GRB2, GRB7, GRK2, GSK3A, GSK3B, GSN, H3-4, HAT1, HDAC1, HGS, HIP1, HIPK2, HIPK3, HNRNPA1, HNRNPDL, HNRNPR, HRAS, HSPA4, HSPE1, HTT, HUWE1, IL17RD, INPPL1, INSR, IQGAP1, IRS2, ITCH, ITGA3, ITGB1, ITGB4, ITLN2, ITSN2, JAK1, JAK2, JUN, JUND, JUP, KHDRBS1, KIAA1217, KIRREL1, KIT, KLF11, KRAS, KRT17, KRT18, KRT5, KRT6A, KRT7, KRT8, KSR1, LAPTM4A, LCK, LDHA, LDLR, LIMD1, LPP, LSR, LYN, MAGI1, MAP2K1, MAP2K2, MAP2K3, MAP2K5, MAP2K7, MAP3K1, MAP3K14, MAP3K2, MAP3K3, MAP3K4, MAP4K1, MAP4K5, MAPK1, MAPK14, MAPK3, MAPK7, MAPK8, MAPK9, MARVELD2, MCF2, MET, MINK1, MPRIP, MPZL1, MTA2, MTOR, MVP, MYC, MYH9, MYL12B, MYO6, NCK1, NCK2, NCOA3, NDUFA13, NECTIN1, NEDD4, NEDD9, NFKB1, NOS3, OTUD6B, PAK1, PARD3, PDCD6IP, PDGFRB, PDLIM1, PDLIM4, PDPK1, PDZD11, PEAK1, PEBP1, PFN1, PGAM1, PHLDB2, PHLPP1, PHPT1, PIAS3, PIK3C2B, PIK3CA, PIK3CB, PIK3CD, PIK3CG, PIK3R1, PIK3R2, PIK3R3, PITPNA, PKM, PKN2, PKP2, PKP3, PKP4, PLCE1, PLCG1, PLCG2, PLD1, PLD2, PLEC, PLEKHA5, PLEKHA6, PLEKHN1, PLSCR1, PPP1R12A, PPP1R14B, PPP2R3A, PRKAA1, PRKAA2, PRKAR1A, PRKCA, PRKCB, PRKCD, PRKCG, PRKCI, PRKCZ, PRKD1, PRKX, PRP4K, PTEN, PTK2, PTK2B, PTK6, PTPN1, PTPN11, PTPN12, PTPN18, PTPN23, PTPN5, PTPN6, PTPRA, PTPRE, PTPRF, PTPRK, PTPRR, PTTG1IP, PXN, PYGB, RAB5A, RAC1, RACGAP1, RAF1, RALA, RALB, RALBP1, RALGDS, RAP1A, RASA1, RBBP7, RBCK1, RBM3, RELA, REPS1, REPS2, RFXANK, RGS16, RHOA, RICTOR, RIN1, RIPK1, RPL30, RPLP0, RPS10, RPS2, RPS27L, RPS6KA1, RPS6KA2, RPS6KA3, RPS6KA5, RPS6KB1, S100A10, S100A11, S100A14, SCAMP3, SCRIB, SDC1, SDC3, SDC4, SDCBP, SERPINB3, SFPQ, SH2B1, SH2D2A, SH2D3C, SH3BGRL, SH3GL2, SH3GL3, SH3KBP1, SHB, SHC1, SIAH1, SIAH2, SIRPA, SLC12A7, SLC25A6, SLC38A2, SLC5A5, SLITRK6, SMAD2, SMAD3, SMU1, SNCA, SNRPD2, SNX33, SNX5, SOCS1, SOCS3, SOS1, SOS2, SP1, SPART, SPRY1, SPRY2, SPRY3, SPRY4, SRC, SRI, STAM, STAM2, STAMBP, STAT1, STAT2, STAT3, STAT5A, STAT5B, STIP1, STK11, STX4, STXBP1, TAGLN2, TFG, TFRC, TGIF1, TJP2, TKT, TLN1, TNIP1, TNK2, TNS1, TNS2, TNS3, TNS4, TOLLIP, TOM1, TOM1L1, TOM1L2, TP53, TRIM29, TRIP6, TYK2, UBASH3B, UBB, USP31, USP6NL, VASP, VAV1, VAV2, VAV3, VCL, VIM, WASL, WBP2, WNK1, YWHAB, YWHAZ, ZDHHC5, ZFYVE16, ZPR1